Capsule polysaccharide biosynthesis in Mycobacterium bovis (strain BCG / Pasteur 1173P2)

Class: Capsule biogenesis

Member: Glucose-1-phosphate adenylyltransferase, gene glgC (BCG_1273), UniProt A1KI01, EC 2.7.7.27
  alpha-D-glucose 1-phosphate + ATP + H(+) = ADP-alpha-D-glucose + diphosphate [RHEA:12120]
  Evidence for the pathway: curator inference
